Organism: Marinobacter nauticus (strain ATCC 700491 / DSM 11845 / VT8) (Marinobacter aquaeolei)

Member: 3-ketoacyl-CoA thiolase, gene fadA (Maqu_1145), UniProt A1TZR8, EC 2.3.1.16
  an acyl-CoA + acetyl-CoA = a 3-oxoacyl-CoA + CoA [RHEA:21564]
  Location: Cytoplasm
  Function: Catalyzes the final step of fatty acid oxidation in which acetyl-CoA is released and the CoA ester of a fatty acid two carbons shorter is formed.
  Evidence for the pathway: by sequence model

Pathway: fatty acid beta-oxidation (lipid metabolism) in Marinobacter nauticus (strain ATCC 700491 / DSM 11845 / VT8) (Marinobacter aquaeolei).
